Organism: Homo sapiens
Source: Membranome, side

Members (31):
- C1orf43, DNAJC5B, EBAG9, EVA1C, FNDC3A, FURIN, GFY, GLG1, HEPACAM2, IGF2R, LMAN2, LST1, MBTPS1, MUC3B, NAGPA, PCSK5, PCSK7, PTGES2, QPCTL, QSOX1, RNF24, SORCS1, SORCS3, SORT1, TGOLN2, TMED10, TMED3, TMEM130, TMEM167A, TMEM167B, TMEM59L

Category: Golgi lumenal side